Organism: Homo sapiens
Source: CollecTRI2
Regulator class: DNA-binding transcription factor
Content: signed links from curated resources and from text mining of abstracts (ExTRI2); counts in brackets are statements of an increase or a decrease

Activated targets (2):
- SP7 (Sp7 transcription factor): ExTRI2; PMID 21174497
- WT1 (WT1 transcription factor): ExTRI2; PMID 17056598

Repressed targets (3):
- CDKN2A (cyclin dependent kinase inhibitor 2A): ExTRI2 (0 up, 2 down); PMID 35085309
- HK2 (hexokinase 2): NTNU Curated; PMID 19273305
- RGS2 (regulator of G protein signaling 2): ExTRI2 (0 up, 2 down); PMID 33440047

Regulator: ZHX3 (zinc fingers and homeoboxes 3)
